hexacyanoferrate III
Rattus norvegicus, Comparative Toxicogenomics Database, MeSH C007931

Hexacyanoferrate III results in increased expression of protein:
- Hmox1 (PMID 16439612)

Interactions in context:
- N-(2-(4-bromocinnamylamino)ethyl)-5-isoquinolinesulfonamide inhibits the reaction [hexacyanoferrate III results in increased expression of HMOX1 protein] (PMID 16439612)
- POR protein results in increased reduction of hexacyanoferrate III (PMID 18678259)
